Relations of Homo sapiens PRB4 in Comparative Toxicogenomics Database, through Pathway Commons
Gene-to-gene relations here were derived automatically, often by joining two papers through a shared chemical. They need not mean that one gene acts on the other.

PRB4 is affected by (+)-catechin [PMID 24763279]; 4,4'-sulfonyldiphenol [PMID 31601247]; CGP 52608 [PMID 28238834]; benzo[a]pyrene [PMID 27901495]; bisphenol A [PMID 31601247].
PRB4 is in a complex with RORA.